2 reactions in ModelSEED biochemistry, ordered through shared intermediates.

1. rxn02604 | R03642 | Mandelonitrile + Vicianose <=> H2O + (R)-Vicianin | EC 3.2.1.119; dG'0 2.6 +/- 0.4 kcal/mol (eQuilibrator)
2. rxn27441 | vicianin beta-glucosidase | H2O + (R)-Vicianin <=> Vicianose + MANDELONITRILE | EC 3.2.1.119; dG'0 -2.6 +/- 0.4 kcal/mol (eQuilibrator)

The MetaCyc pathway above is vicianin bioactivation.
Classes: Cyanogenic Glucoside Degradation; Nitrogen Containing Glucoside Degradation; Nitrogen Containing Secondary Compound Degradation; Secondary Metabolite Degradation; Degradation/Utilization/Assimilation